MetaCyc pathway: (-)-medicarpin biosynthesis

5 reactions in ModelSEED biochemistry, ordered through shared intermediates.

1. rxn04415 | formononetin,NADPH:oxygen oxidoreductase (2'-hydroxylating) | NADPH + O2 + H+ + Formononetin => H2O + NADP + 2'-Hydroformononetin | EC 1.14.13.53, 1.14.13.89
2. rxn04417 | vestitone:NADP+ oxidoreductase | NADPH + 2 H+ + 2'-Hydroformononetin <=> NADP + Vestitone | EC 1.3.1.45
3. rxn23869 | RXN-3601.c | NADPH + H+ + Vestitone <=> NADP + DMI | EC 1.1.1.246, 1.1.1.348; dG'0 -2.1 +/- 0.4 kcal/mol (eQuilibrator)
4. rxn07552 | R07738 | DMI => H2O + (-)-Medicarpin | EC 4.2.1.139
5. rxn40779 | unnamed reaction | O2 + Formononetin + Reduced flavin <=> H2O + Flavin | EC 1.14.14.89

Classes: Isoflavonoid Phytoalexin Biosynthesis; Isoflavonoid Biosynthesis; Phytoalexin Biosynthesis; Flavonoid Biosynthesis; Phenylpropanoid Derivative Biosynthesis; Secondary Metabolite Biosynthesis

Contained in: superpathway of formononetin derivative biosynthesis; superpathway of pterocarpan biosynthesis (via formononetin)